MAEA (Homo sapiens): relations recorded in Comparative Toxicogenomics Database

MAEA is affected by Arsenic [PMID 25304211]; Lactic Acid [PMID 30851411]; Resveratrol [PMID 23557933]; aflatoxin B1 [PMID 30157460]; aristolochic acid A [PMID 33212167]; asbestos [PMID 17297452]; atrazine [PMID 22378314]; benzo[a]pyrene [PMID 27901495]; bisphenol A [PMID 31601247]; diuron [PMID 35967413]; doxorubicin [PMID 29803840]; iron dichloride [PMID 35984750]; kojic acid [PMID 16595896]; ozone [PMID 35430440]; valproic acid [PMID 23179753, 25979313].